Organism: Escherichia coli K-12 MG1655
EC: 2.3.1.79
General function: Involved in transferase activity
Specific function: Acetylates maltose and other sugars

Metabolites:
6-Acetyl-D-glucose; Acetyl-CoA; Acetyl-maltose; Coenzyme A; D-Glucose; D-Maltose

Gene Ontology:
Function: catalytic activity; transferase activity

References:
PMID 9278503, PMID 1856235, PMID 16738553, PMID 9600841

Protein: Maltose O-acetyltransferase (maa, b0459, UniProt P77791); also called Maltose transacetylase